hsa-miR-15b-5p
Mus musculus, miRTarBase

Content: experimentally tested microRNA to target interactions; genes are those of the organism named

Weak evidence from HITS-CLIP聽, PMID 24038734 (4):
- Cask (calcium/calmodulin dependent serine protein kinase)
- Dmpk (dystrophia myotonica-protein kinase)
- Npepps (aminopeptidase puromycin sensitive)
- Pdcd1 (programmed cell death 1)
